Malate-aspartate shuttle
Homo sapiens pathway, WikiPathways WP4315
Classified as: classic metabolic pathway; citric acid cycle pathway; aspartic acid/aspartate metabolic pathway

The malate-aspartate shuttle (sometimes also the malate shuttle) is a biochemical system for translocating electrons produced during glycolysis across the semipermeable inner membrane of the mitochondrion for oxidative phosphorylation in eukaryotes. These electrons enter the electron transport chain of the mitochondria via reduction equivalents to generate ATP. The shuttle system is required because the mitochondrial inner membrane is impermeable to NADH, the primary reducing equivalent of the electron transport chain. To circumvent this, malate carries the reducing equivalents across the membrane.
https://en.wikipedia.org/wiki/Malate-aspartate_shuttle

How the pathway is wired (the order is not curated; it follows the arrows of the diagram):
1. (S)-malate -> (S)-malate (dashed line)
2. (S)-malate -> Oxalacetate (catalysed by MDH1)
3. SLC25A11 -> a-Ketoglutarate (dashed line)
4. a-Ketoglutarate -> Glutamate (catalysed by GOT2)
5. Glutamate -> GLAST (SLC1A3) (dashed line)
6. GLAST (SLC1A3) -> Glutamate
7. Glutamate -> a-Ketoglutarate (catalysed by GOT2)
8. Glutamate -> Aspartate (catalysed by GOT2)
9. a-Ketoglutarate -> SLC25A11 (dashed line)
10. Aspartate -> Aspartate (dashed line)
11. Aspartate -> Oxalacetate (catalysed by GOT2)
12. Oxalacetate -> (S)-malate

Members (4): SLC25A11, SLC1A3, GOT2, MDH1

Compounds: Aspartate, Glutamate, a-Ketoglutarate, Oxalacetate, (S)-malate

Diagram labels: Mitochondrion
References:
- Wang YP et al. (2016) Arginine Methylation of MDH1 by CARM1 Inhibits Glutamine Metabolism and Suppresses Pancreatic Cancer. Mol Cell. PMID 27840030
- Lu M et al. (2008) Role of the malate-aspartate shuttle on the metabolic response to myocardial ischemia. J Theor Biol. PMID 18603266